Data on one enzyme class from the literature (BRENDA) (part 1 of 2)
Reaction: [protein]-Npi-phospho-L-histidine + D-glucose[side 1] = [protein]-L-histidine + D-glucose 6-phosphate[side 2]

Bachem, S.; Faires, N.; Stulke, J. Characterization of the presumptive phosphorylation sites of the Bacillus subtilis glucose permease by site-directed mutagenesis: implication in glucose transport and catabolite repression (1997), FEMS Microbiol. Lett., 156, 233-238.
Organisms: Bacillus subtilis, Bacillus subtilis 168
Natural substrates and products: [protein]-Npi-phospho-L-histidine + D-glucose[side 1] -> [protein]-L-histidine + D-glucose 6-phosphate[side 2] [Bacillus subtilis, Bacillus subtilis 168]
Post-translational modification: phosphoprotein (phosphorylation of both domains IIAGlc and IIBGlc is required for efficient glucose transport) [Bacillus subtilis]
Variants: C461D (the mutant shows only weak repression of beta-xylosidase synthesis compared to the wild type enzyme) [Bacillus subtilis]; H620D (the mutant shows only weak repression of beta-xylosidase synthesis compared to the wild type enzyme) [Bacillus subtilis]; T324I (the mutant shows only weak repression of beta-xylosidase synthesis compared to the wild type enzyme) [Bacillus subtilis]
Cloning: expressed in Escherichia coli HB101 cells [Bacillus subtilis]

Gabor, E.; Goehler, A.K.; Kosfeld, A.; Staab, A.; Kremling, A.; Jahreis, K. The phosphoenolpyruvate-dependent glucose-phosphotransferase system from Escherichia coli K-12 as the center of a network regulating carbohydrate flux in the cell (2011), Eur. J. Cell Biol., 90, 711-720.
Organisms: Escherichia coli
Natural substrates and products: [protein]-Npi-phospho-L-histidine + D-glucose[side 1] -> [protein]-L-histidine + D-glucose 6-phosphate[side 2]
Subunits: x * 9600, SDS-PAGE
Molecular weight: 9600 Da (x * 9600, SDS-PAGE)
Purification: Ni-NTA agarose column chromatography

Chatterjee, R.; Millard, C.S.; Champion, K.; Clark, D.P.; Donnelly, M.I. Mutation of the ptsG gene results in increased production of succinate in fermentation of glucose by Escherichia coli (2001), Appl. Environ. Microbiol., 67, 148-154.
Organisms: Escherichia coli, Escherichia coli NZN111
Natural substrates and products: [protein]-Npi-phospho-L-histidine + D-glucose[side 1] -> [protein]-L-histidine + D-glucose 6-phosphate[side 2] [Escherichia coli, Escherichia coli NZN111]

Robillard, G.T.; Beechey, R.B. Evidence for the existence of a channel in the glucose-specific carrier EIIGlc of the Salmonella typhimurium phosphoenolpyruvate-dependent phosphotransferase system (1986), Biochemistry, 25, 1346-1354.
Organisms: Salmonella enterica subsp. enterica serovar Typhimurium
Natural substrates and products: [protein]-Npi-phospho-L-histidine + D-glucose[side 1] -> [protein]-L-histidine + D-glucose 6-phosphate[side 2]
Metals and ions: Zn2+ does not affect the activity of the enzyme
Inhibitors (-): EDTA does not affect the activity of the enzyme
Localisation: membrane
Post-translational modification: phosphoprotein
Subunits: dimer

Garcia-Alles, L.F.; Navdaeva, V.; Haenni, S.; Erni, B. The glucose-specific carrier of the Escherichia coli phosphotransferase system (2002), Eur. J. Biochem., 269, 4969-4980.
Organisms: Escherichia coli
Natural substrates and products: [protein]-Npi-phospho-L-histidine + D-glucose[side 1] -> [protein]-L-histidine + D-glucose 6-phosphate[side 2]
Substrates and products: [protein]-Npi-phospho-L-histidine + 2',3'-epoxypropyl beta-D-glucopyranoside -> ? (pseudosubstrate); [protein]-Npi-phospho-L-histidine + chloroacetyl beta-D-glucopyranoside -> ? (pseudosubstrate)
Inhibitors (-): 2',3'-epoxypropyl beta-D-glucopyranoside; beta-D-glucopyranosyl isothiocyanate; beta-D-glucopyranosyl phenyl isothiocyanate; chloroacetyl beta-D-glucopyranoside; methyl 6,7-anhydro-DL-glycero-alpha-D-gluco-heptopyranoside; methyl 6-deoxy-6-isothiocyanate-alpha-D-glucopyranoside; methyl alpha-D-glucopyranoside; methyl alpha-D-mannopyranoside; not inhibited by beta-D-glucopyranosyl isothiocyanate, methyl 6-O-chloroacetyl-alpha-D-glucopyranoside, and (6E)-6,7-dideoxy-alpha-D-gluco-oct-6-enopyranosiduronic acid
IC50: 0.00007 mM for methyl 6,7-anhydro-DL-glycero-alpha-D-gluco-heptopyranoside (at pH 7.5 and 30°C); 0.0008 mM for methyl alpha-D-glucopyranoside (at pH 7.5 and 30°C); 0.0008 mM for methyl alpha-D-mannopyranoside (at pH 7.5 and 30°C); 0.0009 mM for methyl 6-deoxy-6-isothiocyanate-alpha-D-glucopyranoside (at pH 7.5 and 30°C); 0.001 mM for 2',3'-epoxypropyl beta-D-glucopyranoside (at pH 7.5 and 30°C); 0.0013 mM for chloroacetyl beta-D-glucopyranoside (at pH 7.5 and 30°C); 0.0024 mM for beta-D-glucopyranosyl phenyl isothiocyanate (at pH 7.5 and 30°C)
KM: 0.028 mM for 2',3'-epoxypropyl beta-D-glucopyranoside (at pH 7.5 and 30°C); 0.06 mM for D-glucose[side 1] (at pH 7.5 and 30°C); 0.7 mM for chloroacetyl beta-D-glucopyranoside (at pH 7.5 and 30°C)
Localisation: membrane

Liberman, E.S.; Bleiweis, A.S. Glucose phosphoenolpyruvate-dependent phosphotransferase system of Streptococcus mutans GS5 studied by using cell-free extracts (1984), Infect. Immun., 44, 486-492.
Organisms: Streptococcus mutans, Streptococcus mutans GS5
Natural substrates and products: [protein]-Npi-phospho-L-histidine + D-glucose[side 1] -> [protein]-L-histidine + D-glucose 6-phosphate[side 2] [Streptococcus mutans, Streptococcus mutans GS5]
Localisation: membrane [Streptococcus mutans]

Ruyter, G.J.; Postma, P.W.; van Dam, K. Control of glucose metabolism by enzyme IIGlc of the phosphoenolpyruvate-dependent phosphotransferase system in Escherichia coli (1991), J. Bacteriol., 173, 6184-6191.
Organisms: Escherichia coli
Natural substrates and products: [protein]-Npi-phospho-L-histidine + D-glucose[side 1] -> [protein]-L-histidine + D-glucose 6-phosphate[side 2]
Substrates and products: [protein]-Npi-phospho-L-histidine + methyl alpha-D-glucopyranoside -> [protein]-L-histidine + methyl alpha-D-glucopyranoside 6-phosphate
Inhibitors (-): isopropyl-beta-D-thiogalactopyranoside (inhibitory above 0.075 mM)

Zeppenfeld, T.; Larisch, C.; Lengeler, J.W.; Jahreis, K. Glucose transporter mutants of Escherichia coli K-12 with changes in substrate recognition of IICBGlc and induction behavior of the ptsG gene (2000), J. Bacteriol., 182, 4443-4452.
Organisms: Escherichia coli
Natural substrates and products: [protein]-Npi-phospho-L-histidine + D-glucose[side 1] -> [protein]-L-histidine + D-glucose 6-phosphate[side 2]
Activators (+): D-glucose (the wild type enzyme activity is induced about 3fold by D-glucose)
Localisation: membrane

Becker, A.K.; Zeppenfeld, T.; Staab, A.; Seitz, S.; Boos, W.; Morita, T.; Aiba, H.; Mahr, K.; Titgemeyer, F.; Jahreis, K. YeeI, a novel protein involved in modulation of the activity of the glucose-phosphotransferase system in Escherichia coli K-12 (2006), J. Bacteriol., 188, 5439-5449.
Organisms: Escherichia coli
Natural substrates and products: [protein]-Npi-phospho-L-histidine + D-glucose[side 1] -> [protein]-L-histidine + D-glucose 6-phosphate[side 2]
Substrates and products: [protein]-Npi-phospho-L-histidine + methyl-alpha-D-glucopyranoside -> ?
Expression: up-regulated (protein YeeI is involved in the regulation of gene expression by inactivating repressor Ml. The enzyme synthesis is increased 6.2fold after addition of 0.2% (w/v) D-glucose)
Localisation: membrane

Goehler, A.K.; Staab, A.; Gabor, E.; Homann, K.; Klang, E.; Kosfeld, A.; Muus, J.E.; Wulftange, J.S.; Jahreis, K. Characterization of MtfA, a novel regulatory output signal protein of the glucose-phosphotransferase system in Escherichia coli K-12 (2012), J. Bacteriol., 194, 1024-1035.
Organisms: Escherichia coli
Natural substrates and products: [protein]-Npi-phospho-L-histidine + D-glucose[side 1] -> [protein]-L-histidine + D-glucose 6-phosphate[side 2]
Expression: down-regulated (in the absence of glucose, ptsG expression is repressed by the repressor Mlc, while in the presence of glucose Mlc is inactivated by binding to the dephosphorylated EIIBGlc domain of the EIICBGlc during glucose transport)
Post-translational modification: phosphoprotein

Stock, J.; Waygood, E.; Meadow, N.; Postma, P.; Roseman, S. Sugar transport by the bacterial phosphotransferase system. The glucose receptors of the Salmonella typhimurium phosphotransferase system (1982), J. Biol. Chem., 257, 14543-14552.
Organisms: Salmonella enterica subsp. enterica serovar Typhimurium, Salmonella enterica subsp. enterica serovar Typhimurium SB3507
Natural substrates and products: [protein]-Npi-phospho-L-histidine + D-glucose[side 1] -> [protein]-L-histidine + D-glucose 6-phosphate[side 2] [Salmonella enterica subsp. enterica serovar Typhimurium, Salmonella enterica subsp. enterica serovar Typhimurium SB3507]
Substrates and products: no activity with D-fructose [Salmonella enterica subsp. enterica serovar Typhimurium, Salmonella enterica subsp. enterica serovar Typhimurium SB3507]; [protein]-Npi-phospho-L-histidine + 2-deoxy-D-glucose[side 1] -> [protein]-L-histidine + 2-deoxy-D-glucose 6-phosphate[side 2] [Salmonella enterica subsp. enterica serovar Typhimurium, Salmonella enterica subsp. enterica serovar Typhimurium SB3507]; [protein]-Npi-phospho-L-histidine + D-fructose[side 1] -> [protein]-L-histidine + D-fructose 6-phosphate[side 2] (the reaction occurs with high sugar concentrations in vitro) [Salmonella enterica subsp. enterica serovar Typhimurium, Salmonella enterica subsp. enterica serovar Typhimurium SB3507]; [protein]-Npi-phospho-L-histidine + D-mannose[side 1] -> [protein]-L-histidine + D-mannose 6-phosphate[side 2] (the reaction occurs with high sugar concentrations in vitro) [Salmonella enterica subsp. enterica serovar Typhimurium, Salmonella enterica subsp. enterica serovar Typhimurium SB3507]; [protein]-Npi-phospho-L-histidine + methyl alpha-glucoside[side 1] -> [protein]-L-histidine + methyl alpha-glucoside 6-phosphate[side 2] [Salmonella enterica subsp. enterica serovar Typhimurium]
KM: 0.006 mM for methyl alpha-glucoside[side 1] (at pH 7.5, temperature not specified in the publication) [Salmonella enterica subsp. enterica serovar Typhimurium]; 0.01 mM for D-glucose[side 1] (at pH 7.5, temperature not specified in the publication) [Salmonella enterica subsp. enterica serovar Typhimurium]; 0.04 mM for D-mannose[side 1] (at pH 7.5, temperature not specified in the publication) [Salmonella enterica subsp. enterica serovar Typhimurium]; 0.2 mM for 2-deoxy-D-glucose[side 1] (at pH 7.5, temperature not specified in the publication) [Salmonella enterica subsp. enterica serovar Typhimurium]

Erni, B.; Zanolari, B. Glucose-permease of the bacterial phosphotransferase system. Gene cloning, overproduction, and amino acid sequence of enzyme IIGlc (1986), J. Biol. Chem., 261, 16398-16403.
Organisms: Escherichia coli
Natural substrates and products: [protein]-Npi-phospho-L-histidine + D-glucose[side 1] -> [protein]-L-histidine + D-glucose 6-phosphate[side 2]
Activators (+): D-glucose (D-glucose strongly induces enzyme activity in the wild type)
Localisation: membrane
Subunits: homodimer (2 * 50645, calculated from amino acid sequence)
Molecular weight: 50645 Da (2 * 50645, calculated from amino acid sequence); 106000 Da (analytical ultracentrifugation)

Buhr, A.; Fluekiger, K.; Erni, B. The glucose transporter of Escherichia coli. Overexpression, purification, and characterization of functional domains (1994), J. Biol. Chem., 269, 23437-23443.
Organisms: Escherichia coli
Natural substrates and products: [protein]-Npi-phospho-L-histidine + D-glucose[side 1] -> [protein]-L-histidine + D-glucose 6-phosphate[side 2]
Localisation: membrane
Variants: C421S (inactive)
Cloning: expressed in Escherichia coli strain W3110 and ZSC112DELTAG
Purification: Ni-NTA agarose column chromatography and Superose 12 gel filtration

Oh, H.; Park, Y.; Park, C. A mutated PtsG, the glucose transporter, allows uptake of D-ribose (1999), J. Biol. Chem., 274, 14006-14011.
Organisms: Escherichia coli
Natural substrates and products: [protein]-Npi-phospho-L-histidine + D-glucose[side 1] -> [protein]-L-histidine + D-glucose 6-phosphate[side 2]
Substrates and products: the wild type enzyme does not transport D-ribose
Variants: F37Y (the mutant shows reduced activity with D-glucose and therefore increased activity towards D-ribose); G176D (the mutant shows reduced activity with D-glucose and therefore increased activity towards D-ribose); G281D (the mutant shows reduced activity with D-glucose and therefore increased activity towards D-ribose); I283T (the mutant shows reduced activity with D-glucose and therefore increased activity towards D-ribose); L289Q (the mutant shows reduced activity with D-glucose and therefore increased activity towards D-ribose)

Jeong, J.Y.; Kim, Y.J.; Cho, N.; Shin, D.; Nam, T.W.; Ryu, S.; Seok, Y.J. Expression of ptsG encoding the major glucose transporter is regulated by ArcA in Escherichia coli (2004), J. Biol. Chem., 279, 38513-38518.
Organisms: Escherichia coli
Natural substrates and products: [protein]-Npi-phospho-L-histidine + D-glucose[side 1] -> [protein]-L-histidine + D-glucose 6-phosphate[side 2]
Expression: down-regulated (phospho-ArcA represses ptsG P1 transcription by decreasing the cAMP receptor protein binding)

Subhadra, B.; Lee, J.K. Elucidation of the regulation of ethanol catabolic genes and ptsG using a glxR and adenylate cyclase gene (cyaB) deletion mutants of Corynebacterium glutamicum ATCC 13032 (2013), J. Microbiol. Biotechnol., 23, 1683-1690.
Organisms: Corynebacterium glutamicum, Corynebacterium glutamicum ATCC 13032
Natural substrates and products: [protein]-Npi-phospho-L-histidine + D-glucose[side 1] -> [protein]-L-histidine + D-glucose 6-phosphate[side 2] [Corynebacterium glutamicum, Corynebacterium glutamicum ATCC 13032]
Expression: down-regulated (enzyme expression is repressed by the DeoR-type regulator SugR, RamB, and GlxR) [Corynebacterium glutamicum]; up-regulated (the transcriptional regulators GntR1 and GntR2 activate the enzyme expression) [Corynebacterium glutamicum]

Yoon, K.; Lee, K.; Lee, J.; Park, S. Cloning, nucleotide sequencing, and characterization of the ptsG gene encoding glucose-specific enzyme II of the phosphotransferase system from Brevibacterium lactofermentum (1999), J. Microbiol. Biotechnol., 9, 582-588.
Organisms: Corynebacterium glutamicum, Corynebacterium glutamicum ATCC 13869
Natural substrates and products: [protein]-Npi-phospho-L-histidine + D-glucose[side 1] -> [protein]-L-histidine + D-glucose 6-phosphate[side 2] [Corynebacterium glutamicum, Corynebacterium glutamicum ATCC 13869]
Subunits: x * 71543, calculated from amino acid sequence [Corynebacterium glutamicum]
Molecular weight: 71543 Da (x * 71543, calculated from amino acid sequence) [Corynebacterium glutamicum]
Cloning: expressed in Escherichia coli ZSC113 cells [Corynebacterium glutamicum]

Cabrera-Valladares, N.; Martinez, L.M.; Flores, N.; Hernandez-Chavez, G.; Martinez, A.; Bolivar, F.; Gosset, G. Physiologic consequences of glucose transport and phosphoenolpyruvate node modifications in Bacillus subtilis 168 (2012), J. Mol. Microbiol. Biotechnol., 22, 177-197.
Organisms: Bacillus subtilis, Bacillus subtilis 168
Natural substrates and products: [protein]-Npi-phospho-L-histidine + D-glucose[side 1] -> [protein]-L-histidine + D-glucose 6-phosphate[side 2] [Bacillus subtilis, Bacillus subtilis 168]

Christiansen, I.; Hengstenberg, W. Staphylococcal phosphoenolpyruvate-dependent phosphotransferase system - two highly similar glucose permeases in Staphylococcus carnosus with different glucoside specificity: protein engineering in vivo? (1999), Microbiology, 145, 2881-2889.
Organisms: Staphylococcus carnosus
Natural substrates and products: [protein]-Npi-phospho-L-histidine + D-glucose[side 1] -> [protein]-L-histidine + D-glucose 6-phosphate[side 2] (high specificity for D-glucose)
Substrates and products: natural mono- or disaccharides, such as mannose or N-acetylglucosamine are not phosphorylated by either isoform EIICBAGlc1 nor EIICBAGlc2
Inhibitors (-): 2-deoxy-D-glucose (inhibitor of isoform EIICBAGlc1); 2-Nitrophenyl beta-D-glucoside (inhibitor of isoform EIICBAGlc2); 4-nitrophenyl alpha-D-glucoside (inhibitor of isoform EIICBAGlc2); methyl alpha-D-glucoside (inhibitor of isoform EIICBAGlc2); methyl beta-D-glucoside (inhibitor of isoforms EIICBAGlc1 and EIICBAGlc2); Salicin (inhibitor of isoform EIICBAGlc2)
Ki: 0.0094 mM for methyl beta-D-glucoside (solubilized isoform EIICBAGlc1, at pH 7.5 and 37°C); 0.0179 mM for Salicin (solubilized isoform EIICBAGlc2, at pH 7.5 and 37°C); 0.0218 mM for methyl beta-D-glucoside (solubilized isoform EIICBAGlc2, at pH 7.5 and 37°C); 0.0285 mM for 2-Nitrophenyl beta-D-glucoside (solubilized isoform EIICBAGlc2, at pH 7.5 and 37°C); 0.0321 mM for 4-nitrophenyl alpha-D-glucoside (solubilized isoform EIICBAGlc2, at pH 7.5 and 37°C); 0.0349 mM for methyl alpha-D-glucoside (solubilized isoform EIICBAGlc2, at pH 7.5 and 37°C); 0.0397 mM for 2-deoxy-D-glucose (solubilized isoform EIICBAGlc1, at pH 7.5 and 37°C)
KM: 0.012 mM for D-glucose[side 1] (membrane-bound isoform EIICBAGlc1, at pH 7.5 and 37°C); 0.019 mM for D-glucose[side 1] (membrane-bound isoform EIICBAGlc2, at pH 7.5 and 37°C); 0.0305 mM for D-glucose[side 1] (solubilized isoform EIICBAGlc1, at pH 7.5 and 37°C); 0.0372 mM for D-glucose[side 1] (solubilized isoform EIICBAGlc2, at pH 7.5 and 37°C)
Specific activity: 3.125 µmol/min/mg (solubilized isoform EIICBAGlc2 after 381fold purification, at pH 7.5 and 37°C); 6.019 µmol/min/mg (solubilized isoform EIICBAGlc1 after 255fold purification, at pH 7.5 and 37°C)
Localisation: membrane
Cloning: expressed in Escherichia coli BL21(DE3) cells
Purification: Ni2+-NTA column chromatography and Fractogel EMD DMAE Ion-exchange chromatography

Knezevic, I.; Bachem, S.; Sickmann, A.; Meyer, H.E.; Stuelke, J.; Hengstenberg, W. Regulation of the glucose-specific phosphotransferase system (PTS) of Staphylococcus carnosus by the antiterminator protein GlcT (2000), Microbiology, 146, 2333-2342.
Organisms: Staphylococcus carnosus
Expression: up-regulated (the presence of GlcT protein enables constitutive expression of the glcA gene)

Plumbridge, J. A mutation which affects both the specificity of PtsG sugar transport and the regulation of ptsG expression by Mlc in Escherichia coli (2000), Microbiology, 146, 2655-2663.
Organisms: Escherichia coli, Escherichia coli JM2053
Natural substrates and products: [protein]-Npi-phospho-L-histidine + D-glucose[side 1] -> [protein]-L-histidine + D-glucose 6-phosphate[side 2] [Escherichia coli, Escherichia coli JM2053]
Expression: down-regulated (transcription of ptsG is regulated by the repressor Mlc) [Escherichia coli]; up-regulated (the umgC mutation (which allows a strain mutated in the mannose phosphotransferase system to grow on glucosamine) enhances enzyme mRNA levels) [Escherichia coli]

Andre, A.; Maccheroni, W.; Doignon, F.; Garnier, M.; Renaudin, J. Glucose and trehalose PTS permeases of Spiroplasma citri probably share a single IIA domain, enabling the spiroplasma to adapt quickly to carbohydrate changes in its environment (2003), Microbiology, 149, 2687-2696.
Organisms: Spiroplasma citri
Natural substrates and products: [protein]-Npi-phospho-L-histidine + D-glucose[side 1] -> [protein]-L-histidine + D-glucose 6-phosphate[side 2]

Aboulwafa, M.; Chung, Y.J.; Wai, H.H.; Saier, M.H. Studies on the Escherichia coli glucose-specific permease, PtsG, with a point mutation in its N-terminal amphipathic leader sequence (2003), Microbiology, 149, 763-771.
Organisms: Escherichia coli, Escherichia coli HK2240
Natural substrates and products: [protein]-Npi-phospho-L-histidine + D-glucose[side 1] -> [protein]-L-histidine + D-glucose 6-phosphate[side 2] [Escherichia coli, Escherichia coli HK2240]
Localisation: membrane [Escherichia coli]
Variants: V12F (fructose-utilizing mutant) [Escherichia coli]

Gaurivaud, P.; Persson, A.; Grand, D.L.; Westberg, J.; Solsona, M.; Johansson, K.E.; Poumarat, F. Variability of a glucose phosphotransferase system permease in Mycoplasma mycoides subsp. mycoides Small Colony (2004), Microbiology, 150, 4009-4022.
Organisms: Mycoplasma mycoides, Mycoplasma mycoides PG1
Natural substrates and products: [protein]-Npi-phospho-L-histidine + D-glucose[side 1] -> [protein]-L-histidine + D-glucose 6-phosphate[side 2] [Mycoplasma mycoides, Mycoplasma mycoides PG1]

Plumbridge, J. Expression of ptsG, the gene for the major glucose PTS transporter in Escherichia coli, is repressed by Mlc and induced by growth on glucose (1998), Mol. Microbiol., 29, 1053-1063.
Organisms: Escherichia coli
Natural substrates and products: [protein]-Npi-phospho-L-histidine + D-glucose[side 1] -> [protein]-L-histidine + D-glucose 6-phosphate[side 2]
Expression: down-regulated (expression of the major ptsG transcript is induced by repressed by the Mlc protein); up-regulated (the enzyme expression is higher in D-glucose media than in glycerol. A mutation in the mlc gene greatly enhances enzyme expression in a glycerol-grown culture but has no effect on enzyme expression during growth on D-glucose)

Gonzy-Treboul, G.; de Waard, J.H.; Zagorec, M.; Postma, P.W. The glucose permease of the phosphotransferase system of Bacillus subtilis: evidence for IIGlc and IIIGlc domains (1991), Mol. Microbiol., 5, 1241-1249.
Organisms: Bacillus subtilis
Natural substrates and products: [protein]-Npi-phospho-L-histidine + D-glucose[side 1] -> [protein]-L-histidine + D-glucose 6-phosphate[side 2]; [protein]-Npi-phospho-L-histidine + methyl alpha-D-glucoside[side 1] -> [protein]-L-histidine + methyl alpha-D-glucose 6-phosphate[side 2]
Localisation: membrane
Post-translational modification: phosphoprotein
Subunits: x * 80000, SDS-PAGE
Molecular weight: 80000 Da (x * 80000, SDS-PAGE)
Cloning: expressed in Escherichia coli

Bouma, C.L.; Meadow, N.D.; Stover, E.W.; Roseman, S. II-BGlc, a glucose receptor of the bacterial phosphotransferase system: molecular cloning of ptsG and purification of the receptor from an overproducing strain of Escherichia coli (1987), Proc. Natl. Acad. Sci. USA, 84, 930-934.
Organisms: Salmonella enterica subsp. enterica serovar Typhimurium
Natural substrates and products: [protein]-Npi-phospho-L-histidine + D-glucose[side 1] -> [protein]-L-histidine + D-glucose 6-phosphate[side 2]
Substrates and products: [protein]-Npi-phospho-L-histidine + methyl alpha-D-glucoside[side 1] -> [protein]-L-histidine + methyl alpha-D-glucose 6-phosphate[side 2]
Localisation: membrane
Subunits: x * 43000, SDS-PAGE
Molecular weight: 43000 Da (x * 43000, SDS-PAGE)
Cloning: expressed in Escherichia coli 1100, SR1305, SR1308, and ZSC113 cells
Purification: hydroxylapatite column chromatography and Sephadex G-50 gel filtration

Kornberg, H.L.; Lambourne, L.T.; Sproul, A.A. Facilitated diffusion of fructose via the phosphoenolpyruvate/glucose phosphotransferase system of Escherichia coli (2000), Proc. Natl. Acad. Sci. USA, 97, 1808-1812.
Organisms: Escherichia coli, Escherichia coli HK 2190
Natural substrates and products: [protein]-Npi-phospho-L-histidine + D-glucose[side 1] -> [protein]-L-histidine + D-glucose 6-phosphate[side 2] [Escherichia coli, Escherichia coli HK 2190]
Localisation: membrane [Escherichia coli]

Garcia De Gonzalo, C.V.; Denham, E.L.; Mars, R.A.; Stuelke, J.; van der Donk, W.A.; van Dijl, J.M. The phosphoenolpyruvate sugar phosphotransferase system is involved in sensitivity to the glucosylated bacteriocin sublancin (2015), Antimicrob. Agents Chemother., 59, 6844-6854 .
Organisms: Bacillus subtilis
Natural substrates and products: [protein]-Npi-phospho-L-histidine + D-glucose[side 1] -> [protein]-L-histidine + D-glucose 6-phosphate[side 2]
Function: malfunction (deletion of the enzyme gene results in resistance to sublancin)

Jeckelmann, J.M.; Erni, B. The mannose phosphotransferase system (Man-PTS) - mannose transporter and receptor for bacteriocins and bacteriophages (2020), Biochim. Biophys. Acta Biomembr., 1862, 183412 .
Organisms: Escherichia coli
Natural substrates and products: [protein]-Npi-phospho-L-histidine + D-glucose[side 1] -> [protein]-L-histidine + D-glucose 6-phosphate[side 2]

Xu, J.; Zhang, J.; Liu, D.; Zhang, W. Increased glucose utilization and cell growth of Corynebacterium glutamicum by modifying the glucose-specific phosphotransferase system (PTSGlc) genes (2016), Can. J. Microbiol., 62, 983-992 .
Organisms: Corynebacterium glutamicum, Corynebacterium glutamicum XQ-8
Natural substrates and products: [protein]-Npi-phospho-L-histidine + D-glucose[side 1] -> [protein]-L-histidine + D-glucose 6-phosphate[side 2] [Corynebacterium glutamicum, Corynebacterium glutamicum XQ-8]

Kim, H.J.; Jeong, H.; Lee, S.J. Short-term adaptation modulates anaerobic metabolic flux to succinate by activating ExuT, a novel D-glucose transporter in Escherichia coli (2020), Front. Microbiol., 11, 27 .
Organisms: Escherichia coli
Function: physiological function (the enhanced expression of the enzyme is responsible for the uptake of D-glucose, increased succinate production, and fast growth of adapted cells. Under anaerobic conditions the enzyme can play a critical role as a D-glucose transporter in the absence of sugar-PTS system)

Kalbermatter, D.; Chiu, P.L.; Jeckelmann, J.M.; Ucurum, Z.; Walz, T.; Fotiadis, D. Electron crystallography reveals that substrate release from the PTS IIC glucose transporter is coupled to a subtle conformational change (2017), J. Struct. Biol., 199, 39-45 .
Organisms: Escherichia coli
Natural substrates and products: [protein]-Npi-phospho-L-histidine + D-glucose[side 1] -> [protein]-L-histidine + D-glucose 6-phosphate[side 2] (the enzyme is highly stereoselective for its substrate D-glucose)
Substrates and products: the enzyme does not bind L-glucose
Localisation: membrane (integral membrane protein)
Subunits: homodimer (x-ray crystallography)

Martins, G.; Giacomelli, G.; Goldbeck, O.; Seibold, G.; Bramkamp, M. Substrate-dependent cluster density dynamics of Corynebacterium glutamicum phosphotransferase system permeases (2019), Mol. Microbiol., 111, 1335-1354 .
Organisms: Corynebacterium glutamicum, Corynebacterium glutamicum RES 167
Natural substrates and products: [protein]-Npi-phospho-L-histidine + D-glucose[side 1] -> [protein]-L-histidine + D-glucose 6-phosphate[side 2] [Corynebacterium glutamicum, Corynebacterium glutamicum RES 167]
Localisation: cytoplasmic membrane [Corynebacterium glutamicum]

Perez-Morales, D.; Bustamante, V. The global regulatory system Csr senses glucose through the phosphoenolpyruvate carbohydrate phosphotransferase system (2016), Mol. Microbiol., 99, 623-626 .
Organisms: Escherichia coli
Natural substrates and products: [protein]-Npi-phospho-L-histidine + D-glucose[side 1] -> [protein]-L-histidine + D-glucose 6-phosphate[side 2]
Function: physiological function (as unphosphorylated EIIAGlc, a subunit of the glucose-specific phosphotransferase system (PTS), is generated in the presence of glucose, the PTS thus acts as a sensor of glucose for the carbon storage regulator system. Therefore, EIIAGlc can work as a molecular switch that regulates the carbon storage regulator system in response to glucose)
Post-translational modification: phosphoprotein

Enzyme: EC 2.7.1.199: protein-Npi-phosphohistidine-D-glucose phosphotransferase.
Class: Transferases > Transferring phosphorus-containing groups > Phosphotransferases with an alcohol group as acceptor
Synonyms: D-glucose PTS permease, EIICBAGlc1, EIICBAGlc2, EIICBGlc, EIIGlc, enzyme II-BGlc, enzyme IICBGlc, enzyme IIGlc, glcA, glucose permease, glucose PTS permease, glucose transporter, glucose-permease, glucose-PTS transporter, glucose-specific carrier, glucose-specific enzyme I1, glucose-specific enzyme II, glucose-specific enzyme IICBA PTS component, glucose-specific permease, glucose-specific PTS enzyme II, glucose-specific PTS permease, glucose-specific transporter of phosphoenolpyruvate:carbohydrate phosphotransferase system, glucose-specific transporter of the phosphotransferase system, II-BGlc, IIAGlc, IIBCGlc, IIBGlc, IICBA Glc, IICBGlc, IIGlc, phosphoenolpyruvate-dependent glucose-phosphotransferase system, PtsG, ptsG-I
KEGG pathways: Amino sugar and nucleotide sugar metabolism; Glycolysis / Gluconeogenesis
MetaCyc pathways: glycolysis I (from glucose 6-phosphate)
Bachem 1997, Names used: glucose permease [Bacillus subtilis]; IIAGlc (enzyme domain) [Bacillus subtilis]; IIBGlc (enzyme domain) [Bacillus subtilis]; PtsG [Bacillus subtilis]
Gabor 2011, Names used: EIICBGlc; phosphoenolpyruvate-dependent glucose-phosphotransferase system; PtsG
Chatterjee 2001, Names used: EIICBGlc [Escherichia coli]; glucose-specific PTS permease [Escherichia coli]; PtsG [Escherichia coli]
Robillard 1986, Names used: EIIGlc; glucose-specific carrier; glucose-specific enzyme I1
Garcia-Alles 2002, Names used: EIIGlc; glucose transporter; glucose-specific carrier; IIAGlc
Liberman 1984, Names used: EIIGlc [Streptococcus mutans]; enzyme IIGlc [Streptococcus mutans]
Ruyter 1991, Names used: enzyme IIGlc; IIGlc; PtsG
Zeppenfeld 2000, Names used: IICBGlc (membrane-bound subunit of the phosphoenolpyruvate-dependent glucose:phosphotransferase system); PtsG
Becker 2006, Names used: EIICBGlc; PtsG
Goehler 2012, Names used: EIICBGlc; glucose-PTS transporter; PtsG
Stock 1982, Names used: enzyme II-BGlc [Salmonella enterica subsp. enterica serovar Typhimurium]; IIGlc [Salmonella enterica subsp. enterica serovar Typhimurium]; PtsG [Salmonella enterica subsp. enterica serovar Typhimurium]
Erni 1986, Protein: ptsG (P69786)
Erni 1986, Names used: glucose-permease; IIGlc; PtsG
Buhr 1994, Protein: ptsG (P69786)
Buhr 1994, Names used: glucose transporter; IICBGlc; PtsG
Oh 1999, Names used: glucose-specific transporter of phosphoenolpyruvate:carbohydrate phosphotransferase system; IIBCGlc; PtsG
Jeong 2004, Names used: EIICBGlc; enzyme IICBGlc; PtsG
Subhadra 2013, Protein: ptsM (Q46072) [Corynebacterium glutamicum, Corynebacterium glutamicum ATCC 13032]
Subhadra 2013, Names used: glucose-specific PTS enzyme II [Corynebacterium glutamicum]; PtsG [Corynebacterium glutamicum]
Yoon 1999, Names used: EIIGlc [Corynebacterium glutamicum]; enzyme IIGlc [Corynebacterium glutamicum]; glucose-specific enzyme II [Corynebacterium glutamicum]; PtsG [Corynebacterium glutamicum]
Cabrera-Valladares 2012, Names used: glucose-specific enzyme IICBA PTS component [Bacillus subtilis]; IICBA Glc [Bacillus subtilis]; PtsG [Bacillus subtilis]
Christiansen 1999, Names used: EIICBAGlc1 (isoform); EIICBAGlc2 (isoform); glcA; glucose permease; PtsG
Knezevic 2000, Names used: glcA; glucose-specific enzyme II; PtsG (operon name)
Plumbridge 2000, Names used: EIICBGlc [Escherichia coli]; PtsG [Escherichia coli]
Andre 2003, Names used: EIIGlc; glucose PTS permease; IICBGlc; PtsG
Aboulwafa 2003, Names used: glucose-specific permease [Escherichia coli]; IIGlc [Escherichia coli]; PtsG [Escherichia coli]
Gaurivaud 2004, Protein: subspecies Mycoplasma mycoides mycoides Small Colony [Mycoplasma mycoides, Mycoplasma mycoides PG1]
Gaurivaud 2004, Names used: glucose PTS permease [Mycoplasma mycoides]; PtsG [Mycoplasma mycoides]
Plumbridge 1998, Names used: glucose-specific transporter of the phosphotransferase system; PtsG
Gonzy-Treboul 1991, Names used: enzyme IIGlc; glucose permease; PtsG
Bouma 1987, Names used: II-BGlc
Kornberg 2000, Names used: enzyme IIGlc [Escherichia coli]; ptsG-I (isoform) [Escherichia coli]
Garcia De Gonzalo 2015, Names used: domain A of enzyme II; glucose transporter; PtsG; sugar permease
Jeckelmann 2020a, Names used: high affinity Glc transporter; IICBGlc; PtsG
Xu 2016, Names used: glucose-specific phosphotransferase system [Corynebacterium glutamicum]; PtsG [Corynebacterium glutamicum]; PTSGlc [Corynebacterium glutamicum]
Kim 2020, Names used: D-glucose transporter; ExuT; non-PTS sugar transporter
Kalbermatter 2017, Protein: crr (P69783)
Kalbermatter 2017, Names used: glucose-specific EII complex; IICB (the glucose-specific phosphotransferase system includes the integral membrane protein IICB that couples the transmembrane transport of D-glucose to its phosphorylation); IICglc (glucose-specific IIC transport domain); PTS IIC glucose transporter
Martins 2019, Names used: glucose specific transporter [Corynebacterium glutamicum]; IICglc [Corynebacterium glutamicum]; PtsG [Corynebacterium glutamicum]
Perez-Morales 2016, Protein: crr (P69783)
Perez-Morales 2016, Names used: EIIAGlc (subunit of the glucose-specific phosphotransferase system)